alpha-D-Galactosyl-(1,1')-sn-glycerol 3-phosphate (cpd02863) in ModelSEED biochemistry

formula C9H17O11P, charge -2, mass 333.0; SMILES O=P([O-])([O-])OC[C@H](O)CO[C@H]1O[C@H](CO)[C@H](O)[C@H](O)[C@H]1O; InChIKey VFHNNRXYOUPLDR-XIBIAKPJSA-L

Synonyms: (2R)-3-(alpha-D-galactopyranosyloxy)-2-hydroxypropyl phosphate; 1-(alpha-D-galactopyranosyl)-sn-glycerol 3-phosphate; 1-O-alpha-D-Galactosyl-sn-glycerol 3-phosphate; 1-O-alpha-D-galactosyl-sn-glycerol 3-phosphate; 1-alpha-D-galactosyl-sn-glycerol 3-phosphate; 1-alpha-D-galactosyl-sn-glycerol 3-phosphate dianion

KEGG C04703; MetaCyc CPD-449; ChEBI 58330

Formed in:
- UDP-galactose + Glycerol-3-phosphate <=> UDP + H+ + alpha-D-Galactosyl-(1,1')-sn-glycerol 3-phosphate (rxn00619, EC 2.4.1.96)
- Glycerol-3-phosphate + UDP-D-galactopyranose <=> UDP + H+ + alpha-D-Galactosyl-(1,1')-sn-glycerol 3-phosphate (rxn46817, EC 2.4.1.96)